References for The Uncharacterized 9 or 10 TMS Protein (U-TMP1) Family (TC 9.B.226)

Joshi, R. and B.B. McSpadden Gardener. (2006). Identification and Characterization of Novel Genetic Markers Associated with Biological Control Activities in Bacillus subtilis. Phytopathology 96: 145-154.
Stimpson, H.E., M.J. Lewis, and H.R. Pelham. (2006). Transferrin receptor-like proteins control the degradation of a yeast metal transporter. EMBO. J. 25: 662-672.